Candidate Homo sapiens genes, from OCR of the figure and alias matching: MTOR, RAC1, SRC

Caption: The NF1 protein, neurofibromin, functions as a GTPase-activating protein (GAP) for p21-RAS, accelerating its conversion from an active RAS-GTP bound molecule to an inactive RAS-GDP bound form. RAS can be activated by G protein-coupled receptors (GPCRs), including chemokine receptors, and by receptor tyrosine kinase (RTK) binding of growth factors, like epidermal growth factor. Active RAS controls multiple downstream signaling pathways, engaging MEK and AKT through kinase intermediates, to activate ERK and the mechanistic target of rapamycin (mTOR) complex, respectively. In addition, RAS activation suppresses cyclic AMP (cAMP) generation, important for central nervous system neuron survival.
Paper: Optic Pathway Gliomas in Neurofibromatosis Type 1. Cynthia J. Campen, et al. J Child Neurol. ;33(1):73-81. PMC5739070, Figure 3
Pathway figure: Optic Pathway Gliomas in Neurofibromatosis Type 1
